Possible Homo sapiens genes, matched automatically to the figure's text: TLR1, TLR2, TLR6, TLR4, TLR5, TIRAP, TLR8, TLR7, MYD88, TLR9, TLR3, IL10, IRF3, IRF7, CGAS, NLRP3, TNF, IL33, RAF1
Possible Mus musculus genes, matched automatically to the figure's text: Tlr1, Tlr2, Tlr6, Tlr5, Tirap, Tlr8, Tlr7, Myd88, Tlr9, Tlr3, Il10, Irf3, Irf7, Cgas, Nlrp3, Asc1, Tnf, Ifna, Raf1

Caption: a | Toll-like receptors (TLRs) TLR1, TLR2, TLR4, TLR5 and TLR6 are expressed on the cell surface, whereas TLR3, TLR7, TLR8 and TLR9 are expressed in endosomes. TLR1 and TLR6 heterodimerize with TLR2 and signal through the myeloid differentiation primary response 88 (MyD88) pathway to activate NF-κB and MAP kinases, leading to secretion of pro-inflammatory and anti-inflammatory cytokines. TLR4 and TLR5 function as homodimers and signal through the MyD88 pathway. TLR7 and TLR9 also use the MyD88 pathway, but rapidly activate IRF7 to induce type I interferons. TLR3 uses TIR domain-containing adapter-inducing IFNβ (TRIF) signalling to induce type I interferons through IRF3. b | Cytosolic pattern recognition receptors (PRRs) are sensors of pathogen-associated molecular patterns (PAMPs) and damage-associated molecular patterns (DAMPs) present inside the cytoplasm of the cell. Nucleotide-binding oligomerization domain (NOD)-like receptors (NLRs) are cytosolic sensors of bacterial PAMPs but also recognize multiple cellular products including ATP, uric acid and K+ to activate the NF-κB pathway and induce cytokines driving T helper 2 (TH2) cell differentiation. Retinoic acid-inducible gene I (RIG-I) and melanoma differentiation-associated protein 5 (MDA5) are intracellular viral sensors that drive type I interferon response through IRF3 and IRF7. The cGAS–stimulator of interferon genes (STING) pathway recognized double-stranded DNA (dsDNA) to induce the NF-κB pathway. c | C-type lectin receptors (CLRs) are cell surface molecules expressed on multiple myeloid cell subsets. Dectins 1 and 2 and MINCLE recruit SYK1 and activate NF-κB through the CARD9–BCL-10–MALT1 complex. Furthermore, dectin 1 has been shown to induce the NFAT and AP1 pathways in macrophages and dendritic cells (DCs) and in in vitro experimental models, respectively. Dectins are also specialized in inducing antifungal immunity. Dendritic cell-specific ICAM3-grabbing non-integrin 1 (DC-SIGN) activates NF-κB via acetylation of p65; however, the resulting gene expression is poorly understood although IL-10 expression has been shown to be induced. DEC205 and DNGR1 are known to induce cross-presentation but the signalling pathways are unknown. ASC, apoptosis-associated speck-like protein containing a CARD; CpG, cytosine phosphoguanosine; dsRNA, double-stranded RNA; LPS, lipopolysaccharide; ssRNA, single-stranded RNA; TDM, trehalose-6,6-dimycolate; Treg cell, regulatory T cell.
Paper: Emerging concepts in the science of vaccine adjuvants. Bali Pulendran, et al. Nat Rev Drug Discov. 2021 Apr 6 :1-22. PMC8023785, F1
Pathway figure: Emerging concepts in the science of vaccine adjuvants
